# References for The Pyridyl-linked Benzimidazolyl hydrazone H+/Cl−coTransporter (P-BH-T) Family (TC 2.B.105)

Mondal, A., J.A. Malla, H. Paithankar, S. Sharma, J. Chugh, and P. Talukdar. (2021). A Pyridyl-Linked Benzimidazolyl Tautomer Facilitates Prodigious H/Cl Symport through a Cooperative Protonation and Chloride Ion Recognition. Org Lett 23: 6131-6136.
Shinde, S.V. and P. Talukdar. (2019). Transmembrane H/Cl cotransport activity of bis(amido)imidazole receptors. Org Biomol Chem 17: 4483-4490.